PTK6 Regulates RTKs and Their Effectors AKT1 and DOK1

Organism: Homo sapiens
Source: Reactome R-HSA-8849469; GO: positive regulation of epidermal growth factor receptor signaling pathway (GO:0045742)

PTK6 enhances EGFR signaling by inhibiting EGFR down-regulation (Kang et al. 2010, Li et al. 2012, Kang and Lee 2013). PTK6 may also enhance signaling by other receptor tyrosine kinases (RTKs), such as IGF1R (Fan et al. 2013) and ERBB3 (Kamalati et al. 2000).
PTK6 affects AKT1 activation (Zhang et al. 2005, Zheng et al. 2010) and targets negative regulator of RTKs, DOK1, for degradation (Miah et al. 2014).
References, PMID: 20554524, 20606012, 15539407, 22231447, 11114724, 23352614, 24523872, 23814047

Parent pathway: Signaling by PTK6

Steps in order:

Step 1: PTK6 binds ARAP1
Inputs: ARAP1 + p-Y342-PTK6
Outputs: p-Y342-PTK6:ARAP1
Takes place in: cytosol
Activated PTK6 (BRK) binds GTPase activating protein ARAP1. This interaction involves the SH2 domain of PTK6 (Kang et al. 2010).
Where:
  p-Y342-PTK6: with O4'-phospho-L-tyrosine at 342
  p-Y342-PTK6:ARAP1 = complex of ARAP1, p-Y342-PTK6
References, PMID: 20554524
Follows, from another pathway: ERBB2 promotes PTK6 autophosphorylation (in ERBB2 Activates PTK6 Signaling)
Followed by: step 2

Step 2: PTK6 phosphorylates ARAP1
Inputs: p-Y342-PTK6:ARAP1 + ATP
Outputs: ADP + p-Y342-PTK6 + p-Y231-ARAP1
Takes place in: cytosol
Catalysed by: p-Y342-PTK6:ARAP1, protein tyrosine kinase activity (active unit: p-Y342-PTK6) (EC 2.7.10.2)
ARAP1 is implicated in the endocytosis of EGFR, as the complex formation betwen ARAP1 and CIN85 inhibits CBL-mediated targeting of EGFR to the early endosome/lysosome pathway (Yoon et al. 2011). PTK6 phosphorylates ARAP1 on tyrosine residue Y231, resulting in the inhibition of EGFR endocytosis and, hence, prolonged EGFR signaling (Kang et al. 2010).
Where:
  p-Y231-ARAP1: with O4'-phospho-L-tyrosine at 231
References, PMID: 20554524, 21275903

Step 3: PTK6 binds DOK1
Inputs: DOK1 + p-Y342-PTK6
Outputs: p-Y342-PTK6:DOK1
Takes place in: cytosol
PTK6 (BRK) binds the tumor suppressor DOK1 and this interaction involves the SH3 domain of PTK6 (Miah et al. 2014).
Where:
  p-Y342-PTK6:DOK1 = complex of DOK1, p-Y342-PTK6
References, PMID: 24523872
Follows, from another pathway: ERBB2 promotes PTK6 autophosphorylation (in ERBB2 Activates PTK6 Signaling)
Followed by: step 4

Step 4: PTK6 phosphorylates DOK1
Inputs: p-Y342-PTK6:DOK1 + ATP
Outputs: ADP + p-Y342-PTK6 + p-Y362-DOK1
Takes place in: cytosol
Catalysed by: p-Y342-PTK6:DOK1, protein tyrosine kinase activity (active unit: p-Y342-PTK6) (EC 2.7.10.2)
PTK6 (BRK) phosphorylates tumor suppressor DOK1 on tyrosine residue Y362. PTK6-mediated phosphorylation of DOK1 targets DOK1, through an unknown mechanism, for ubiquitin-dependent proteasome degradation (Miah et al. 2014).
Where:
  p-Y362-DOK1: with O4'-phospho-L-tyrosine at 362
References, PMID: 24523872

Step 5: PTK6 binds AKT1
Inputs: p-Y342-PTK6 + AKT1
Outputs: p-Y342-PTK6:AKT1
Takes place in: cytosol
PTK6 binds AKT1 and this interaction involves the SH3 domain of PTK6 and the proline rich sequence in the C-terminus of AKT1 (Zheng et al. 2010).
Where:
  p-Y342-PTK6:AKT1 = complex of p-Y342-PTK6, AKT1
References, PMID: 20606012
Follows, from another pathway: ERBB2 promotes PTK6 autophosphorylation (in ERBB2 Activates PTK6 Signaling)
Followed by: step 6

Step 6: PTK6 phosphorylates AKT1
Inputs: p-Y342-PTK6:AKT1 + 2 ATP
Outputs: 2 ADP + p-Y342-PTK6:p-Y315,Y326-AKT1
Takes place in: cytosol
Catalysed by: p-Y342-PTK6:AKT1, protein tyrosine kinase activity (active unit: p-Y342-PTK6) (EC 2.7.10.2)
Activated PTK6 (BRK) phosphorylates AKT1 on tyrosine residues Y315 and Y326. The SH2 domain of PTK6 binds phosphorylated tyrosines in AKT1, thus enhancing the interaction between PTK6 and AKT1. PTK6-mediated phosphorylation may facilitate subsequent activating phosphorylation of AKT1 in response to generation of PIP3 by PI3K (Zheng et al. 2010). In addition, binding of PTK6 to AKT1 may prevent AKT1 activity in unstimulated cells; however, this effect may be cell type specific (Zhang et al. 2005). EGF-stimulation causes the complex of PTK6 and AKT1 to dissociate, but the exact mechanism is not known (Zhang et al. 2005).
Where:
  p-Y342-PTK6:p-Y315,Y326-AKT1 = complex of p-Y342-PTK6, p-Y315,Y326-AKT1
  p-Y315,Y326-AKT1: with O4'-phospho-L-tyrosine at 315, O4'-phospho-L-tyrosine at 326
References, PMID: 20606012, 15539407

Step 7: PTK6 phosphorylates CBL
Inputs: CBL + 3 ATP
Outputs: 3 ADP + p(Y700,731,774)-CBL
Takes place in: cytosol
Catalysed by: p-Y342-PTK6, protein tyrosine kinase activity (EC 2.7.10.2)
PTK6 (BRK) phosphorylates CBL at tyrosine residues Y700, Y731 and Y774, which are also targeted by other SRC family kinases. It has not been examined whether CBL and PTK6 interact directly. However, it has been shown that CBL expression is reciprocal (inversely related) to PTK6 in several cancer cell lines (Pires et al. 2014). CBL is an E3 ubiquitin ligase that negatively regulates EGFR, targeting it for degradation (Kang and Lee 2013). CBL is also implicated as a putative E3 ubiquitin ligase for PTK6 in normoxia (Pires et al. 2014).
Where:
  p(Y700,731,774)-CBL: with O4'-phospho-L-tyrosine at 731, O4'-phospho-L-tyrosine at 700, O4'-phospho-L-tyrosine at 774
References, PMID: 25019382, 23352614
Follows, from another pathway: ERBB2 promotes PTK6 autophosphorylation (in ERBB2 Activates PTK6 Signaling)
Followed by: step 8

Step 8: CBL autoubiquitinates
Inputs: p(Y700,731,774)-CBL + 3 ubiquitin
Outputs: PolyUb,p-Y700,Y731,Y774-CBL
Takes place in: cytosol
Catalysed by: p(Y700,731,774)-CBL, ubiquitin protein ligase activity (EC 2.3.2.-)
PTK6-mediated phosphorylation promotes CBL autoubiquitination, targeting CBL for proteasome mediated degradation (Kang and Lee 2013).
Where:
  ubiquitin = any of RPS27A(1-76), UBA52(1-76), UBB(1-76), UBB(77-152), UBB(153-228), UBC(1-76), UBC(77-152), UBC(153-228), UBC(229-304), UBC(305-380), UBC(381-456), UBC(457-532), UBC(533-608), UBC(609-684)
  PolyUb,p-Y700,Y731,Y774-CBL: with O4'-phospho-L-tyrosine at 731, O4'-phospho-L-tyrosine at 700, O4'-phospho-L-tyrosine at 774, ubiquitinylated lysine
References, PMID: 23352614

Participating genes (9): AKT1, ARAP1, CBL, DOK1, PTK6, RPS27A, UBA52, UBB, UBC